An enzyme

## Reaction
* Preferential cleavage of bonds with hydrophobic residues in P1'

Name of this enzyme: serralysin
EC 3.4.24.40
Class: Hydrolases > Acting on peptide bonds (peptidases) > Metalloendopeptidases
Also called: Pseudomonas aeruginosa alkaline proteinase; Escherichia freundii proteinase; Serratia marcescens extracellular proteinase; Serratia marcescens metalloproteinase; Pseudomonas aeruginosa alk. protease; Serratia marcescens metalloprotease

## Comment
* A 50 kDa extracellular endopeptidase from Pseudomonas aeruginosa [1,2,6], Escherichia freundii [3], Serratia marcescens [4,5,6] and Erwinia chrysanthemi [7]. There is broad specificity in cleavage of the insulin B chain, with some species variations. The pH optimum for digesting various proteins is about 9 - 10. In peptidase family M10 (interstitial collagenase family). Formerly included in EC 3.4.24.4

## Orthologs
* serralysin (prtC, K01406)

## History
* EC 3.4.24.40 created 1972 as EC 3.4.24.4, part transferred 1992 to EC 3.4.24.40

## References
* Morihara K et al. Comparison of the specificities of various neutral proteinases from microorganisms. Arch Biochem Biophys 123:572-88 (1968) PMID:4967801
* Morihara K et al. On the specificity of Pseudomonas aeruginosa alkaline proteinase with synthetic peptides. Biochim Biophys Acta 309:414-29 (1973) PMID:4199986
* Nakajima M et al. Purification and properties of an extracellular proteinase of psychrophilic Escherichia freundii. Eur J Biochem 44:87-96 (1974) PMID:4212288
* Decedue CJ et al. Purification and characterization of the extracellular proteinase of Serratia marcescens. Biochim Biophys Acta 569:293-301 (1979) PMID:383155
* Doerr M and Traub WH. Purification and characterization of two Serratia marcescens proteases. Zentralbl Bakteriol Mikrobiol Hyg [A] 257:6-19 (1984) PMID:6380155
* Nakahama K et al. Cloning and sequencing of Serratia protease gene. Nucleic Acids Res 14:5843-55 (1986) PMID:3016665
* Dahler GS et al. Cloning of genes encoding extracellular metalloproteases from Erwinia chrysanthemi EC16. J Bacteriol 172:5803-15 (1990) PMID:2211513
* Okuda K et al. Complete nucleotide sequence of the structural gene for alkaline proteinase from Pseudomonas aeruginosa IFO 3455. Infect Immun 58:4083-8 (1990) PMID:2123832
